The Pro-Pro-Glu Outer Membrane Porin (PPE) Family (TC 1.B.94)

Transporter Classification Database family. Class 1: Channels/Pores; subclass 1.B: β-Barrel Porins. Superfamily: Actinobacterial Outer Membrane Porin (A-OMP) Superfamily. 9 transport systems.

1.B.94.1.1  Mycobacterial outer membrane porin PPE51 of 380 aas and about 8 TMSs. It is associated with the PE19 protein of 99 aas. The complex probably transports a large range of nutrients and other solutes including propionamide, glucose and glycerol (Wang et al. 2020). PPE51 modulates membrane integrity in Mycobacterium marinum (Charitou et al. 2025). The impermeable outer membrane of pathogenic mycobacteria presents a major obstacle to nutrient acquisition and antibiotic penetration. PPE51, a substrate of the ESX-5 secretion system, has previously been linked to glucose and glycerol uptake. Our study in Mycobacterium marinum reveals an unexpected additional role for PPE51 in maintaining membrane integrity. Loss of PPE51 not only impairs nutrient uptake but also causes increased membrane permeability, altered antibiotic susceptibility, and reduced virulence (Charitou et al. 2025).
  Example: PPE51 of Mycobacterium tuberculosis
  Substrates: propionamide, glycerol, glucose
  Proteins: PPE51 (P9WHY3) - Transporter PPE51 - Mycobacterium tuberculosis (strain ATCC 25618 / H37Rv) - 1 TMS; PE19 (Q79FK4) - PE family protein PE19 - Mycobacterium tuberculosis (strain ATCC 25618 / H37Rv)

1.B.94.1.2  Mg2+-transporting outer membrane porin, PPE31 (399 aas)/PE20 complex (99 aas) (Wang et al. 2020). The PPE31 protein probably has about 8 TMSs
  Example: Mg2+ porin, PPE31/PE20, of Mycobacterium tuberculosis
  Substrates: magnesium(2+)
  Proteins: PPE31 (L0T7Y7) - PPE family protein PPE31 - Mycobacterium tuberculosis (strain ATCC 25618 / H37Rv); PE20 (L7N656) - PE family protein PE20 - Mycobacterium tuberculosis (strain ATCC 25618 / H37Rv)

1.B.94.1.3  Heterodimeric outer membrane porin specific for inorganic phosphate, consisting of PPE25 of 365 aas and probably ~ 8 TMSs. The PE19 associated protein is of 99 aas (Wang et al. 2020).
  Example: PPE25/PE19 of Mycobacterium tuberculosis
  Substrates: phosphate(3-)
  Proteins: PPE25 (P9WI12) - Uncharacterized PPE family protein PPE25 - Mycobacterium tuberculosis (strain CDC 1551 / Oshkosh) - 8 TMS; PE19 (Q79FK4) - PE family protein PE19 - Mycobacterium tuberculosis (strain ATCC 25618 / H37Rv)

1.B.94.1.4  Heterodimeric outer membrane porin consisting of two proteins, PPE65 of 413 aas and 8 probable TMSs, as well as PE32 of 99 aas. This porin transports inorganic phosphate (Wang et al. 2020).
  Example: PPE65/PE32 phosphate porin of Mycobacterium tuberculosis
  Substrates: phosphate(3-)
  Proteins: PPE65 (P9WHX3) - Uncharacterized PPE family protein PPE65 - Mycobacterium tuberculosis (strain ATCC 25618 / H37Rv); PE32 (I6YGS7) - PE family protein PE32 - Mycobacterium tuberculosis (strain ATCC 25618 / H37Rv)

1.B.94.1.5  Uncharacterized protein of 615 aas and ~ 11 TMSs, with approximately 7 TMSs at the N-terminus in a domain that is similar to other members of the 1.B.94 family, and another domain of 5 TMSs at the C-terminus that resembles the proteins with TC# 8.A.128.2.4 and 3.
  Example: UP of Mycobacterium shinjukuense
  Protein: BBX72195.1 - hypothetical protein MSHI_01010 - Mycobacterium shinjukuense - 11 TMS

1.B.94.1.6  PPE domain-containing protein of 626 aas and ~ 10 TMSs.
  Example: PPE protein of Mycobacterium tuberculosis
  Protein: WP_152022446.1 - PPE domain-containing protein, partial - Mycobacterium tuberculosis - 8 TMS

1.B.94.1.7  PPE20 of 539 aas and maybe as many as 8 TMSs/PE15 of 102 aas and maybe as many as 2 TMSs. The Mycobacterium tuberculosis PE15/PPE20 complex transports calcium across the outer membrane (Boradia et al. 2022).
  Example: PPE20/PE15 of Mycobacterium canettii
  Substrates: calcium(2+)
  Proteins: G0TIJ1 - PPE family protein - Mycobacterium canettii (strain CIPT 140010059) - 3 TMS; CCC43734.1 - PE family protein - Mycobacterium canettii CIPT 140010059

1.B.94.1.8  Outer membrane porin PPE family protein, MT0318, of 3,186 aas and many (> 8) repeat units (Pajón et al. 2006).
  Example: MT0318 of Mycobacterium tuberculosis
  Substrates: molecule
  Protein: Q8VKN2 - PPE family protein - Mycobacterium tuberculosis (strain CDC 1551 / Oshkosh) - 5 TMS

1.B.94.1.9  The Proline-Proline-Glutamate (PPE) Family protein, PPE64, of 552 aas. It is a heme-binding protein and forms pores in the outer membrane of Mycobacterium tuberculosis (Sankey et al. 2023).
  Example: PPE64 of Mycobacterium tuberculosis
  Substrates: molecule
  Protein: CCE38980.1 - PPE64 - Mycobacterium tuberculosis UT205